Drug: Lemborexant (JAN/USAN/INN)
KEGG drug D11022
Also called: Dayvigo (TN)

## Properties
* Formula: C22H20F2N4O2
* Exact mass: 410.1554
* Mol weight: 410.42

## Efficacy
* Hypnotic, Orexin receptor antagonist

## Diseases
* Insomnia

## Targets
* HCRTR

## Pathways of the targets
* Neuroactive ligand-receptor interaction (hsa04080)

## Metabolism
* Enzyme: CYP3A4; CYP3A5

## Class
* Neuropsychiatric agent
* DG03225  Orexin receptor antagonist
* DG03202  Hypnotic
* Metabolizing enzyme substrate
* DG01633  CYP3A/CYP3A4 substrate
* DG02913  CYP3A4 substrate
* DG02925  CYP3A5 substrate

## Classification
* Anatomical Therapeutic Chemical (ATC) classification > N NERVOUS SYSTEM > N05 PSYCHOLEPTICS > N05C HYPNOTICS AND SEDATIVES > N05CJ Orexin receptor antagonists > N05CJ02 Lemborexant
* USP drug classification > Sleep Disorder Agents > Sleep Promoting Agents > Orexin Receptor Antagonists > Lemborexant
* Therapeutic category of drugs in Japan > 1  Agents affecting nervous system and sensory organs > 11  Agents affecting central nervous system > 119  Miscellaneous > 1190  Miscellaneous
* Drug groups > Neuropsychiatric agent > DG03225  Orexin receptor antagonist
* Drug groups > Neuropsychiatric agent > DG03202  Hypnotic
* Drug groups > Metabolizing enzyme substrate > DG01633  CYP3A/CYP3A4 substrate > DG02913  CYP3A4 substrate
* Drug groups > Metabolizing enzyme substrate > DG02925  CYP3A5 substrate
* Target-based classification of drugs > G Protein-coupled receptors > Rhodopsin family > Orexin > HCRTR
* New drug approvals in the USA [br08319.html] > New molecular entities and new therapeutic biological products
* New drug approvals in Japan [br08318.html] > Drugs with new active ingredients
* New drug approvals in the USA, Europe and Japan [br08328.html] > Approval dates by FDA, EMA and PMDA
* Drug metabolizing enzymes and transporters [br08309.html] > Drug metabolizing enzymes

## Comment
* Treatment of insomnia
* Therapeutic category: 1190
* ATC code: N05CJ02
* Product: D11022<JP/US>

## Cross-references
* CAS: 1369764-02-2
* PubChem: 348350494
* PDB-CCD: NRK[PDBj]
